Reaction: a [methyl-coenzyme M reductase]-glycine + hydrogen sulfide + ATP = a [methyl-coenzyme M reductase]-thioglycine + ADP + phosphate
Mass and charge balanced.
Compounds:
- a [methyl-coenzyme M reductase]-glycine (MNXM1134510; metacycM:Methyl-Coenzyme-M-Reductase-Glycine), C2H3NO*2, charge 0, SMILES [*]NCC([*])=O
- hydrogen sulfide (MNXM1366460; chebi:29919), HS, charge -1, SMILES [H][S-]
- ATP (MNXM3; chebi:30616), C10H12N5O13P3, charge -4, SMILES NC1=NC=NC2=C1N=CN2[C@@H]1O[C@H](COP(=O)([O-])OP(=O)([O-])OP(=O)([O-])[O-])[C@@H](O)[C@H]1O
- a [methyl-coenzyme M reductase]-thioglycine (MNXM1134511; metacycM:Methyl-Coenzyme-M-Reductase-Thioglycines), C2H3NS*2, charge 0, SMILES [*]NCC([*])=S
- ADP (MNXM40333; chebi:456216), C10H12N5O10P2, charge -3, SMILES NC1=NC=NC2=C1N=CN2[C@@H]1O[C@H](COP(=O)([O-])OP(=O)([O-])[O-])[C@@H](O)[C@H]1O
- phosphate (MNXM9; chebi:43474), HO4P, charge -2, SMILES [H]OP(=O)([O-])[O-]

The same reaction in each source database:
- MetaCyc: ATP + a [methyl-coenzyme M reductase]-glycine + hydrogen sulfide => ADP + phosphate + a [methyl-coenzyme M reductase]-thioglycine + H+

Names: thioglycine synthase
EC numbers: 6.2.2.1 (thioglycine synthase)
Source identifiers: MetaCyc RXN-21202
MetaNetX MNXR192954
